Pathway figure: Protective Mechanism of Edible Food Plants against Alcoholic Liver Disease with Special Mention to Polyphenolic Compounds
Paper: Protective Mechanism of Edible Food Plants against Alcoholic Liver Disease with Special Mention to Polyphenolic Compounds. Liang Zhao, et al. Nutrients. 2021 May;13(5):1612. PMC8151346, F1

Caption: Schematic representation of metabolic pathway of ethanol. Adapted from ref. [].
